EC 7.3.2.7: arsenite-transporting ATPase (BRENDA) (part 1 of 2)
Reaction: ATP + H2O + arsenite[side 1] = ADP + phosphate + arsenite[side 2]
Class: Translocases > Catalysing the translocation of inorganic anions and their chelates > Linked to the hydrolysis of a nucleoside triphosphate
Synonyms: ATP-dependent arsenite pump, ARSA, Arsenical resistance ATPase, Arsenite-translocating ATPase, Arsenite-transporting ATPase, ArsA ATPase, Acr2, ArsAB pump, arsenite/antimonite resistance pump, ArsAB extrusion pump, arsenic detoxification pump, ASNA-1, ArsAB, As(III)-translocating ATPase, ASNA1, ACR3-ArsC, ArsAB arsenite (As(III)) translocating ATPase, ACR3, ACR2-ArsC, ACR3-ArsC fusion protein, Rv2643, ArsAB arsenite efflux pump, GiArsA, RiArsB, ArsAB efflux pump, ArsAB As(III) efflux pump
MetaCyc pathways: arsenate detoxification I; arsenate detoxification II; arsenate detoxification IV (mycothiol); roxarsone degradation I

Protein:
- Escherichia coli, Staphylococcus aureus, Staphylococcus carnosus, Frankia alni, Saccharomyces cerevisiae, Rhizophagus irregularis [Rosen 1991, Rosen 1995, Zhou 1999b, Silver 1996, Dey 1994, Kaur 1992, Walmsley 2001, Bhattacharjee 2001, Jia 2001, Zhou 2001, Zhou 2002, Wu 2010, Ye 2010, Pillai 2014, Maldonado-Mendoza 2018]
- ArsAB pump is encoded in arsRDABC operon on plasmid R773; Escherichia coli [Yang 2010, Ajees 2011]
- from IncN plasmid R46; Escherichia coli [Bruhn 1996]
- from IncN plasmid R46; from plasmid R773; Escherichia coli [Silver 1996]
- from plasmid R773; Escherichia coli [Zhou 1999a, Zhou 1997, Owolabi 1990]
- gene Rv2643; Mycobacterium tuberculosis, Mycobacterium tuberculosis H37Rv [Wu 2010]
- gene arsA; Escherichia coli, Escherichia coli JM109 [Bhattacharjee 2008, Fu 2010a]
- gene arsA encoded on the ars operon on plasmid R773; Escherichia coli [Lin 2007a]
- gene arsA, encoded in the arsRDABC operon; Escherichia coli [Lin 2006]
- gene arsAB in the arsRDABC operon is encoded on intracellular plasmid R773; Escherichia coli [Liu 2012]
- genes arsA and arsB; Escherichia coli [Castillo 2010]
- genes strop634 and strop1447 encoding ACR2 and Ars2, respectively; Salinispora tropica [Wu 2010]
- isolates SPK14, SP45 and SP9; uncultured bacterium [Sri Lakshmi Sunita 2012]
- plasmid R773; Escherichia coli, Escherichia coli plasmid R773 [Ruan 2006]
- plasmid oI258; Staphylococcus aureus [Kaur 1992]
- plasmid pSX267; Staphylococcus xylosus [Kaur 1992]
- strains JM109 and BL21, ArsA ATPase is the catalytic subunit of the ArsAB pump encoded by the arsRDABC operon of Escherichia coli plasmid R773; Escherichia coli [Lin 2007b]
- two ars operons, ars1 and ars2, the arsA gene is split in halves, amarsA1 and amarsA2, and, acr3 but not an arsB gene coexists with arsA; Alkaliphilus metalliredigens [Fu 2010b]
- arsA (P08690) (gene arsA, encoding for the catalytic subunit of the the ArsAB pump); Escherichia coli [Lahiri 2008]
- arsA (P08690) (the enzyme is encoded by the ars operon of plasmid R773); Escherichia coli [Ruan 2008]
- arsA (P08690), arsB (P0AB93) (catalytic subunit ArsA and subunit ArsB); Escherichia coli [Shilpa 2017]
- asna-1 (P30632) (gene asna-1); Caenorhabditis elegans [Tseng 2007]
- GET3 (O43681); Homo sapiens [Hemmingsson 2009]
- Q2VA10, Q2VBP9, Q38J49 (Q2VA10: ArsB fragment; genes arsA and arsB; Q2VBP9: ArsB fragment; genes arsA and arsB; Q38J49: ArsB fragment; genes arsA and arsB); Pseudomonas putida [Chang 2008]

Natural substrates and products:
- ASNA1, an ATPase targeting tail-anchored proteins, regulates melanoma cell growth and sensitivity to cisplatin and arsenite. ASNA1 is also an essential ATPase for the insertion of tail-anchored proteins into endoplasmic reticulum membranes and a regulator of insulin secretion. ASNA1 expression is necessary for growth.; Homo sapiens [Hemmingsson 2009]
- ATP + H2O + antimonite/in -> ADP + phosphate + antimonite/out; Escherichia coli, Escherichia coli JM109, Saccharomyces cerevisiae, Alkaliphilus metalliredigens [Fu 2010a, Yang 2010, Ye 2010, Ajees 2011, Fu 2010b, Castillo 2010]
- ATP + H2O + antimonite/in -> ADP + phosphate + antimonite/out (the arsenic chaperone ArsD transfers trivalent metalloids to ArsA, the catalytic subunit of an As(III)-Sb(III) efflux pump. Interaction with ArsD increases the affinity of ArsA for antimonite, thus increasing its ATPase activity at lower concentrations of antimonite, regulatory mechanism, overview); Escherichia coli [Lin 2006]
- ATP + H2O + arsenite/in -> ADP + phosphate + arsenite/out; Escherichia coli, Homo sapiens, Escherichia coli JM109, Saccharomyces cerevisiae, Alkaliphilus metalliredigens, uncultured bacterium [Zhou 1999b, Bhattacharjee 2008, Hemmingsson 2009, Fu 2010a, Yang 2010, Ye 2010, Ajees 2011, Fu 2010b, Castillo 2010, Pillai 2014, Sri Lakshmi Sunita 2012]
- ATP + H2O + arsenite/in -> ADP + phosphate + arsenite/out (ASNA-1 , encoding a functional ArsA ATPase, is critical for As(III) and Sb(III) tolerance in the intact organism, the enzyme does not provide resistance to other metals, e.g. Cu2+ or Pb2+, overview); Caenorhabditis elegans [Tseng 2007]
- ATP + H2O + arsenite/in -> ADP + phosphate + arsenite/out (ArsA ATPase is the catalytic subunit of the ArsAB pump, ArsD is an arsenic chaperone to the ArsAB pump, transferring the trivalent metalloids As(III) and Sb(III) to the ArsA subunit of the pump thereby increasing the affinity of ArsA for As(III), resulting in increased rates if extrusion and resistance to environmentally relevant concentrations of arsenite); Escherichia coli [Lin 2007a]
- ATP + H2O + arsenite/in -> ADP + phosphate + arsenite/out (ArsD residues Cys12, Cys13, and Cys18, but not Cys112, Cys113, Cys119, or Cys120, from an As(III)-binding site are required for arsenic metallochaperone activity, ArsD is a metallochaperone that delivers As(III) to ArsA, increasing its affinity for As(III), thus conferring resistance to environmental concentrations of arsenic, ArsD mutants with alanines substituting for Cys112, Cys113, Cys119, or Cys120 individually or in pairs or truncations lacking the vicinal pairs retain the ability to interact with ArsA and to activate its ATPase activity, mutational interaction analysis, overview); Escherichia coli [Lin 2007b]
- ATP + H2O + arsenite/in -> ADP + phosphate + arsenite/out (binding of As(III) to ArsA is greatly facilitated by the presence of magnesium ion and ATP); Escherichia coli [Liu 2012]
- ATP + H2O + arsenite/in -> ADP + phosphate + arsenite/out (detoxifying system); Escherichia coli [Zhou 1999a]
- ATP + H2O + arsenite/in -> ADP + phosphate + arsenite/out (mechanism of transcriptional regulation by the ArssR repressor and allosteric regulation of the ArsA protein, the catalytic subunit of the pump); Escherichia coli [Rosen 1995]
- ATP + H2O + arsenite/in -> ADP + phosphate + arsenite/out (the ArsAB extrusion pump confers resistance to the toxic trivalent metalloids arsenite [As(III)] and antimonite [Sb(III)], overview); Escherichia coli [Ruan 2008]
- ATP + H2O + arsenite/in -> ADP + phosphate + arsenite/out (the ars genes are transcribed in the presence of an inducer, arsenite. Segmental differences in stability within the polycistronic transcript are proposed to account for the differential expression of the ars genes); Escherichia coli [Owolabi 1990]
- ATP + H2O + arsenite/in -> ADP + phosphate + arsenite/out (the ars operon confers resistance to arsenite, arsenate and antimonite); Staphylococcus aureus, Escherichia coli, Staphylococcus carnosus [Silver 1996, Owolabi 1990]
- ATP + H2O + arsenite/in -> ADP + phosphate + arsenite/out (the arsenic chaperone ArsD transfers trivalent metalloids to ArsA, the catalytic subunit of an As(III)-Sb(III) efflux pump. Interaction with ArsD increases the affinity of ArsA for arsenite, thus increasing its ATPase activity at lower concentrations of arsenite and enhancing the rate of arsenite extrusion rendering cells resistant to environmental concentrations of arsenic, regulatory mechanism, overview); Escherichia coli [Lin 2006]
- ATP + H2O + arsenite/in -> ADP + phosphate + arsenite/out (the enzyme is composed of ATPase subunit ArsA and arsenic-efflux pump ArsB. ArsA/ArsB ATPase efflux/influx pump in membrane associated uptake, efflux/influx, oxidation and reduction of arsenic ion, overview); Pseudomonas putida [Chang 2008]
- ATP + H2O + arsenite[side 1] -> ADP + phosphate + arsenite[side 2]; Rhizophagus irregularis, Escherichia coli [Maldonado-Mendoza 2018, Shilpa 2017]
- ATP + H2O + cisplatin/in -> ADP + phosphate + cisplatin/out; Homo sapiens [Hemmingsson 2009]

Substrates and products:
- ATP-binding cassette transports, binding affinities and associating ratable constants show that As-binding is comparatively insensitive to the location of the residues within the moderately stable alpha-helical structure in ArsB, overview; Pseudomonas putida [Chang 2008]
- ArsA exhibits a low, basal rate of ATPase activity in the absence of As(III) or Sb(III) and a higher, activated rate in their presence; Escherichia coli [Yang 2010]
- ArsA is the catalytic subunit of the ArsAB arsenite (As(III)) translocating ATPase, ArsA exhibits ATpase activity; Escherichia coli [Liu 2012]
- ArsA specifically interacts with ArsD but not with ArsR or ArsC; Escherichia coli [Lin 2006]
- Lys16 is not critical for ATPase activity, while Lys335 is involved in intersubunit interaction and activation of ATPase activity in both halves of the protein; Escherichia coli, Escherichia coli JM109 [Fu 2010a]
- The ArsA protein exhibits ATPase activity with a strict requirement for arsenite or antimonite. The binding of the ArsA protein to the ArsB protein on the inner membrane forms an active pump complex which catalyzes oxyanion transport, ArsB functions as the membrane anchor for the ArsA protein; Escherichia coli [Kaur 1992]
- Trp141 moves into a relatively more polar environment upon binding of MgADP- and is a sensitive probe for the binding of the product of hydrolysis. The conserved domain of the ArsA subunit is an energy transduction domain that might be involved in the transmission of energy of ATP hydrolysis to other functions such as transport of arsenite through the ArsB subunit of the oxyanion pump; Escherichia coli [Zhou 1997]
- the AmArsA1-AmArsA2 complex has metalloid-stimulated ATPase activity. ArsB transports antimonite, while Acr3 does not appear to do so; Alkaliphilus metalliredigens [Fu 2010b]
- the ArsA protein is a membrane associated ATPase, energizing the arsenite efflux pump by ATP hydrolysis, ArsA is attached to the ArsB inner-membrane protein. The ArsB protein can function alone as a chemiosmotic, membrane-potential driven arsenite-efflux transporter or together with ArsA as an ATP-driven primary membrane pump. ArsC converts the less toxic arsenate to more toxic arsenite, the substrate for the ArsB transport protein; Escherichia coli [Zhou 1999a]
- the mutant chimeric NifH-ArsA2 can substitute for the ArsA in arsenic reduction, overview; Escherichia coli [Lahiri 2008]
- ATP + H2O + antimonite/in -> ADP + phosphate + antimonite/out; Escherichia coli [Rosen 1991, Dey 1994, Kaur 1992]
- ATP + H2O + arsenate/in -> ADP + phosphate + arsenate/out (in absence of the ArsC protein, MW 16000 Da, the the pump only transports arsenite and antimonite. The ArsC protein alters the specificity of the pump to allow recognition and transport of arsenate); Escherichia coli [Rosen 1991]
- ATP + H2O + arsenite/in -> ADP + phosphate + arsenite/out; Escherichia coli, Staphylococcus aureus, Staphylococcus carnosus, Staphylococcus xylosus, Caenorhabditis elegans, Pseudomonas putida [Zhou 1999a, Rosen 1991, Rosen 1995, Zhou 1997, Bruhn 1996, Silver 1996, Owolabi 1990, Dey 1994, Kaur 1992, Tseng 2007, Lin 2006, Chang 2008]
- ATP + H2O + arsenite/in -> ADP + phosphate + arsenite/out (ArsA ATPase is the catalytic subunit of the ArsAB pump); Escherichia coli [Lin 2007a]
- ATP + H2O + arsenite/in -> ADP + phosphate + arsenite/out (ArsA ATPase, the catalytic subunit of the pump, has two homologous halves, A1 and A2, and at the interface of these two halves are two nucleotide-binding domains and a metalloid-binding domain, Cys113 and Cys422 form a high-affinity metalloid binding site. Two other metalloid atoms are bound, one liganded to Cys172 and His453, and the other liganded to His148 and Ser420, but there is only a single high-affinity metalloid binding site in ArsA, and second that Cys172 controls the affinity of this site for metalloid and hence the efficiency of metalloactivation of the ArsAB efflux pump, metalloid binding site MBS structure and mechanism, overview); Escherichia coli [Ruan 2008]
- ATP + H2O + arsenite/in -> ADP + phosphate + arsenite/out (ArsA has a high-affinity metalloid binding site composed of Cys113 and Cys422, and a third residue, Cys172, that participates in high-affinity binding and activation of ATP hydrolysis); Escherichia coli [Yang 2010]
- ATP + H2O + arsenite/in -> ADP + phosphate + arsenite/out (Asp142 is involved in Mg2+ binding and also plays a role in signal transduction between the catalytic and activation domains. In contrast, Asp447 is not nearly as critical for Mg2+ binding as Asp142 but appears to be in communication between the metal and catalytic sites); Escherichia coli [Bhattacharjee 2008]
- ATP + H2O + arsenite/in -> ADP + phosphate + arsenite/out (metalloid-binding site MBS1 is involved in metalloid transfer and ArsA activation); Escherichia coli [Lin 2007b]
- ATP + H2O -> ADP + phosphate; Escherichia coli [Walmsley 2001]

Cofactors:
- ATP; Escherichia coli, Homo sapiens, Pseudomonas putida [Bhattacharjee 2008, Hemmingsson 2009, Chang 2008]
- MgATP2- (neccasary for the pump function); Escherichia coli [Walmsley 2001]

Metals and ions:
- As3+ (5.5-fold stimulation of ATPase activity at 0.1 mM); Escherichia coli [Pillai 2014]
- As3+ (As(III)-stimulated ATPase activity); Alkaliphilus metalliredigens [Fu 2010b]
- As3+ (activates the ATPase activity of the ASNA-1 protein 2.0fold, Km is 3.54 mM at ATP saturation); Caenorhabditis elegans [Tseng 2007]
- As3+ (stimulates); Escherichia coli [Lin 2006]
- Mg2+; Escherichia coli [Lin 2007a]
- Mg2+ (Asp45 of ArsA, the catalytic subunit of the pump is a Mg2+ ligand); Escherichia coli [Zhou 1999b]
- Mg2+ (as MgATP2-); Escherichia coli [Lin 2006]
- Mg2+ (required); Escherichia coli, Caenorhabditis elegans [Zhou 1999b, Kaur 1992, Tseng 2007, Fu 2010a, Liu 2012]
- Mg2+ (required, Asp142 is involved in Mg2+ binding); Escherichia coli [Bhattacharjee 2008]
- Sb3+ (ArsA is activated by binding of Sb(III), and both wild-type and mutant K16Q ArsAs bind Sb(III) with a 1:1 stoichiometry); Escherichia coli [Fu 2010a]
- Sb3+ (Sb(III)-stimulated ATPase activity 4-8fold); Alkaliphilus metalliredigens [Fu 2010b]
- Sb3+ (activates the ATPase activity of the ASNA-1 protein 4.6fold, Km is 0.04 mM at ATP saturation); Caenorhabditis elegans [Tseng 2007]

Activators (+):
- in vivo, cytosolic As(III) is nearly completely complexed with GSH. GSH greatly increases the rate of binding of As(III) to ArsD, but GSH does not affect the As(III)-stimulated ArsA ATPase activity; Escherichia coli [Yang 2010]
- antimonite (activates 10fold the ATPase activity of wild-type ArsA, activation rates of mutants, overview); Escherichia coli [Bhattacharjee 2008]
- antimonite (allosteric activation); Escherichia coli [Zhou 1999b, Dey 1994]
- ArsD (ArsD is a metallochaperone which sequesters arsenite and antimonite and transfers them to the ArsA ATPase increasing the apparent affinity of ArsA for its substrates and lowering the concentration of free As(III) and Sb(III) in the cytosol); Escherichia coli [Castillo 2010]
- ArsD (ArsD is an arsenic chaperone for ArsA. ArsD transfers As(III) to ArsA and increases the affinity of ArsA for As(III). Cys12, Cys13 and Cys18 in ArsD form a three sulfur-coordinated As(III) binding site that is essential for metallochaperone activity, Interaction between ArsD and ArsA, ArsD function, overview); Escherichia coli [Ajees 2011]
- ArsD (ArsD is an arsenic metallochaperone that delivers As(III) to the ArsA ATPase of the ArsAB pump, transferring the trivalent metalloids As(III) and Sb(III) to the ArsA subunit of the pump thereby increasing the affinity of ArsA for As(III), resulting in increased rates if extrusion and resistance to environmentally relevant concentrations of arsenite, mutational analysis of metalloid binding sites involved in As(III) transport and resistance, overview); Escherichia coli [Lin 2007a]
- ArsD (a metallochaperone); Escherichia coli [Pillai 2014]
- ArsD (a metallochaperone that delivers trivalent metalloids [As(III) or Sb(III)] to the ArsA ATPase, the catalytic subunit of the ArsAB pump. ArsD residues Cys12, Cys13, and Cys18 are involved in the transfer of As(III) to ArsA); Escherichia coli [Yang 2010]
- ArsD (arsenic metallochaperone ArsD delivers As(III) to the ArsA ATPase, the catalytic subunit of the ArsAB pump. ArsD binds one arsenic per monomer coordinated with the three sulfur atoms of Cys12, Cys13 and Cys18, modeling of ArsD with and without bound As(III), overview. For analysis of metallo chaperone activity a recombinant truncated form, ArsD109, is used); Saccharomyces cerevisiae [Ye 2010]
- ArsD (encoded in the arsRDABC operon, the dimeric arsenic chaperone ArsD transfers trivalent metalloids to ArsA, the catalytic subunit of an As(III)-Sb(III) efflux pump. Interaction with ArsD increases the affinity of ArsA for arsenite and antimonite , thus increasing its ATPase activity at lower concentrations of arsenite 60fold, as well as for antimonite, and enhancing the rate of arsenite extrusion rendering cells resistant to environmental concentrations of arsenic, overview, cannot be replaced by DTT); Escherichia coli [Lin 2006]
- arsenite (activates 3fold the ATPase activity of wild-type ArsA, activation rates of mutants, overview); Escherichia coli [Bhattacharjee 2008]
- arsenite (allosteric activation); Escherichia coli [Zhou 1999b, Dey 1994]

Inhibitors (-):
- antimonite (inhibits arsenite uptake); Escherichia coli [Dey 1994]
- ATP (substrate inhibition); Escherichia coli [Walmsley 2001]
- diethyl dicarbonate inhibition could be reversed upon subsequent incubation with hydroxylamine; Escherichia coli [Bhattacharjee 2001]
- NEM; Escherichia coli [Dey 1994]
- Trypsin (trypsin cleaves the ArsA at Arg290 to produce a 32 kDa A1 fragment that is catalytically inactive and remains stable to trypsin digestion, and a slightly smaller A2 fragment which is digested rapidly. The trypsin digestion pattern is much different when all three ligands, ATP, Sb(III), and Mg2+, are added together, conditions that produce activated catalysis, overview); Escherichia coli [Bhattacharjee 2008]

Ki:
- 0.792 mM for ATP (pH 7.5, in absence of SbIII); Escherichia coli [Walmsley 2001]
- 0.945 mM for ATP (pH 7.5, in presence of SbIII); Escherichia coli [Walmsley 2001]

KM:
- activation kinetics of wild-type and mutant enzymes, overview; Escherichia coli [Bhattacharjee 2008]
- kinetics study of ArsA-As(III) binding; Escherichia coli [Liu 2012]
- 0.00004 mM for Sb3+; Caenorhabditis elegans [Tseng 2007]
- 0.021 mM for ATP (pH 7.4, 37°C, wild-type enzyme in absence of Sb3+); Caenorhabditis elegans [Tseng 2007]
- 0.026 mM for ATP (pH 7.4, 37°C, wild-type enzyme in presence of Sb3+); Caenorhabditis elegans [Tseng 2007]
- 0.035 mM for ATP (recombinant wild-type enzyme); Escherichia coli [Bhattacharjee 2008]
- 0.073 mM for ATP (pH 7.5, in absence of SbIII); Escherichia coli [Walmsley 2001]
- 0.1 mM for arsenite; Escherichia coli [Dey 1994]
- 0.132 mM for ATP (pH 7.5, in presence of SbIII); Escherichia coli [Walmsley 2001]
- 0.15 mM for ATP (recombinant mutant D142E); Escherichia coli [Bhattacharjee 2008]
- 0.2 mM for ATP (recombinant mutant D447E); Escherichia coli [Bhattacharjee 2008]
- 0.6 mM for ATP (recombinant mutant D447A); Escherichia coli [Bhattacharjee 2008]
- 0.9 mM for ATP (recombinant mutant D142N); Escherichia coli [Bhattacharjee 2008]
- 1.25 mM for ATP (recombinant mutant D142A); Escherichia coli [Bhattacharjee 2008]
- 2 mM for ATP; Escherichia coli [Dey 1994]

Specific activity:
- 0.082 µmol/min/mg (M446W); Escherichia coli [Zhou 2002]
- 0.327 µmol/min/mg (M446W, stimulated with arsenite); Escherichia coli [Zhou 2002]
- 28.87 µmol/min/mg (purified recombinant MBP-fusion enzyme stimulated by 0.5 mM Sb3+); Caenorhabditis elegans [Tseng 2007]

Function:
- ARsA ATPase contains a deviant Walker A motif which has a signature lysine that is predicted to make intermonomer contact with the bound nucleotides and to play a role in ATP hydrolysis. ArsA has two signature lysines located at positions 16 and 335. Both wild-type and K16Q adopt a similar conformation during activated catalysis, whereas K335Q adopts a conformation that is resistant to trypsin cleavage; Escherichia coli [Fu 2010a]
- ArsD is a metallochaperone that delivers trivalent metalloids [As(III) or Sb(III)] to the ArsA ATPase, the catalytic subunit of the ArsAB pump. ArsD residues Cys12, Cys13, and Cys18 are involved in the transfer of As(III) to ArsA. Transfer of As(III) from ArsD to ArsA occurs in the presence of MgATP, neither MgADP nor MgATP-gamma-S can replace MgATP. Transfer occurs with a conformation of ArsA that transiently forms during the catalytic cycle and not simply to the closed conformation that ArsA adopts when As(III) and MgATP are bound; Escherichia coli [Yang 2010]
- for arsenite transport, metallated ArsD interacts with and transfers As(III) to ArsA during catalysis, when the ATPase cycles between open to closed conformations, structure and ArsD-ArsA interaction analysis, docking of ArsD and ArsA and modeling, overview; Saccharomyces cerevisiae [Ye 2010]
- the Cys108 of AmArsA1 and Cys120 of AmArsA2 form part of the metalloid binding domain; Alkaliphilus metalliredigens [Fu 2010b]
- the Strop634 channel domain has enhanced selectivity for arsenite and low glycerol permeability; Salinispora tropica [Wu 2010]
- evolution (phylogenetic analysis of gene arsA and prokaryotic and eukaryotic ArsA homologues with detailed analysis of clustering in the superfamily, overview); Escherichia coli [Castillo 2010]
- evolution (the ArsA ATPase belongs to the P-loop GTPase subgroup within the GTPase superfamily of proteins, members of this subgroup have a deviant Walker A motif); Escherichia coli [Fu 2010a]
- malfunction (mutations rendered the aquaglyceroporin channel more polar resulting in lower glycerol permeability and enhanced arsenite selectivity); Salinispora tropica [Wu 2010]
- malfunction (while Lys16 mutants show similar resistance phenotypes as the wild type, the Lys335 mutants are sensitive to higher concentrations of arsenite. The As(III)/Sb(III) binding affinity decreases in the order ArsA wild-type > K16Q > K335Q); Escherichia coli [Fu 2010a]
- physiological function (AmArsA1-AmArsA2 interaction is needed to form the functional ArsA ATPase. This novel AmArsA1-AmArsA2 complex may provide insight in how it participates with Acr3 in arsenite detoxification. ArsB transports antimonite, while Acr3 does not appear to do so); Alkaliphilus metalliredigens [Fu 2010b]
- physiological function (ArsA is an ATPase that is the catalytic subunit of the ArsAB As(III) extrusion pump, and ArsD is an arsenic chaperone for ArsA. ArsD transfers As(III) to ArsA and increases the affinity of ArsA for As(III), allowing resistance to environmental concentrations of arsenic. ATP hydrolysis by ArsA is required for transfer of As(III) from ArsD to ArsA, suggesting that transfer occurs with a conformation of ArsA that transiently forms during the catalytic cycle. Docking of ArsD with ArsA, modeling and mechanism, detailed overview. Cysteine-rich metalloid binding sites of ArsD and ArsA come close to each other during interaction, ArsD interacts with nucleotide-bound form. The interface with ArsA involves one surface of alpha1 helix and metalloid binding site of ArsD. ArsB is a As(OH)3/H+ antiporter that extrudes As(III), conferring resistance); Escherichia coli [Ajees 2011]
- physiological function (subunit ArsA exhibuts ATPase activity and subunit ArsB is a 12 alpha-helix transmembrane spanning pump extruding As(III) and Sb(III). Transport via ArsB can be energized by the pmf or by forming an oxyanion translocating complex with the catalytic ArsA subunit, coupling ATP hydrolysis to efflux); Escherichia coli [Castillo 2010]
- physiological function (the ArsAB pump in Escherichia coli, encoded by the ars operon of plasmid R773, confers resistance to arsenicals and antimonials. ArsA is the catalytic subunit of the pump that hydrolyzesATP in the presence of arsenite [As(III)] or antimonite [Sb(III)]. ATP hydrolysis is coupled to extrusion of As(III) or Sb(III) through ArsB, which serves both as a membrane anchor for ArsA and as the substrate-conducting pathway); Escherichia coli [Fu 2010a]
- physiological function (the actinomycete from marine environment harbors a fusion protein consisting of an aquaglyceroporin-derived arsenite channel with a C-terminal arsenate reductase domain of phosphotyrosine-phosphatase origin, providing transposable, single gene-encoded arsenate resistance. The arsenate reductase domain couples to thioredoxin and can complement arsenate-sensitive yeast strains. A second isoform Strop1447 with a nonfunctional channel is coupled to the mycothiol/mycoredoxin system and may use the mycothiol/mycoredoxin cofactor pool. The channel-enzyme fusion protein, Strop634, confers arsenate resistance in Salinispora tropica); Salinispora tropica [Wu 2010]
- physiological function (the arctinobacterium from soil harbors a fusion protein consisting of an aquaglyceroporin-derived arsenite channel with a C-terminal arsenate reductase domain of phosphotyrosine-phosphatase origin, providing transposable, single gene-encoded arsenate resistance); Frankia alni [Wu 2010]
- physiological function (the bacterium harbors a fusion protein consisting of an aquaglyceroporin-derived arsenite channel with a C-terminal arsenate reductase domain of phosphotyrosine-phosphatase origin, providing transposable, single gene-encoded arsenate resistance. Strop634 and the ACR3-ArsC fusion protein Rv2643 from Mycobacterium tuberculosis are able to detoxify arsenate, whereas Strop1447 and two chimeras with Strop634 carrying either the Strop1447 channel or ArsC domain are not); Mycobacterium tuberculosis [Wu 2010]
- physiological function (the catalytic subunit of the ArsAB arsenite (As(III)) translocating ATPase, is one of the five proteins encoded by the arsenical resistance (ars) operon of plasmid R773 in cells of Escherichia coli, that confers resistance to trivalent and pentavalent salts of the metalloid arsenic); Escherichia coli [Liu 2012]

References:
[Zhou 1999a] Zhou, T.; Rosen, B.P.; Gatti, D.L. Crystallization and preliminary X-ray analysis of the catalytic subunit of the ATP-dependent arsenite pump encoded by the Escherichia coli plasmid R773 (1999), Acta Crystallogr. Sect. D, 55, 921-924.
[Rosen 1991] Rosen, B.P.; Weigel, U.; Monticello, R.A.; Edwards, B.P.F. Molecular analysis of an anion pump: purification of the ArsC protein (1991), Arch. Biochem. Biophys., 284, 381-385.
[Rosen 1995] Rosen, B.P.; Bhattacharjee, H.; Shi, W. Mechanism of metalloregulation of an anion-translocating ATPase (1995), J. Bioenerg. Biomembr., 27, 85-91.
[Zhou 1999b] Zhou, T.; Rosen, B.P. Asp45 is a Mg2+ ligand in the ArsA ATPase (1999), J. Biol. Chem., 274, 13854-13858.
[Zhou 1997] Zhou, T.; Rosen, B.P. Tryptophan fluorescence reports nucleotide-induced conformational changes in a domain of the ArsA ATPase (1997), J. Biol. Chem., 272, 19731-19737.
[Bruhn 1996] Bruhn, D.F.; Li, J.; Silver, S.; Roberto, F.; Rosen, B.P. The arsenical resistance operon of IncN plasmid R46 (1996), FEMS Microbiol. Lett., 139, 149-153.
[Silver 1996] Silver, S. Bacterial resistance to toxic metal ions - a review (1996), Gene, 179, 9-19.
[Owolabi 1990] Owolabi, J.B.; Rosen, B.P. Differential mRNA stability controls relative gene expression within the plasmid-encoded arsenical resistance operon (1990), J. Bacteriol., 172, 2367-2371.
[Dey 1994] Dey, S.; Dou, D.; Rosen, B.P. ATP-dependent arsenite transport in everted membrane vesicles of Escherichia coli (1994), J. Biol. Chem., 269, 25442-25446.
[Kaur 1992] Kaur, P.; Rosen, B.P. Plasmid-encoded resistance to arsenite and antimon (1992), Plasmid, 27, 29-40.
[Walmsley 2001] Walmsley, A.R.; Zhou, T.; Borges-Walmsley, M.I.; Rosen, B.P. Antimonite regulation of the ATPase activity of ArsA, the catalytic subunit of the arsenical pump (2001), Biochem. J., 360, 589-597.
[Bhattacharjee 2001] Bhattacharjee, H.; Rosen, B.P. Structure-function analysis of the ArsA ATPase: contribution of histidine residues (2001), J. Bioenerg. Biomembr., 33, 459-468.
[Jia 2001] Jia, H.; Kaur, P. Role of the linker region of the anion-stimulated ATPase ArsA. Effect of deletion and point mutations in the linker region (2001), J. Biol. Chem., 276, 29582-29587.
[Zhou 2001] Zhou, T.; Radaev, S.; Rosen, B.P.; Gatti, D.L. Conformational changes in four regions of the Escherichia coli ArsA ATPase link ATP hydrolysis to ion translocation (2001), J. Biol. Chem., 276, 30414-30422.
[Zhou 2002] Zhou, T.; Shen, J.; Liu, Y.; Rosen, B.P. Unisite and multisite catalysis in the ArsA ATPase (2002), J. Biol. Chem., 277, 23815-23820.
[Ruan 2006] Ruan, X.; Bhattacharjee, H.; Rosen, B.P. Cys-113 and Cys-422 form a high affinity metalloid binding site in the ArsA ATPase (2006), J. Biol. Chem., 281, 9925-9934.
[Tseng 2007] Tseng, Y.Y.; Yu, C.W.; Liao, V.H. Caenorhabditis elegans expresses a functional ArsA (2007), FEBS J., 274, 2566-2572.
[Lin 2007a] Lin, Y.F.; Yang, J.; Rosen, B.P. ArsD: an As(III) metallochaperone for the ArsAB As(III)-translocating ATPase (2007), J. Bioenerg. Biomembr., 39, 453-458.
[Lin 2007b] Lin, Y.F.; Yang, J.; Rosen, B.P. ArsD residues Cys12, Cys13, and Cys18 form an As(III)-binding site required for arsenic metallochaperone activity (2007), J. Biol. Chem., 282, 16783-16791.
[Ruan 2008] Ruan, X.; Bhattacharjee, H.; Rosen, B.P.; Mol. Microbiol. 67, 392-402 (2008) Characterization of the metalloactivation domain of an arsenite/antimonite resistance pump
[Lin 2006] Lin, Y.F.; Walmsley, A.R.; Rosen, B.P. An arsenic metallochaperone for an arsenic detoxification pump (2006), Proc. Natl. Acad. Sci. USA, 103, 15617-15622.
[Lahiri 2008] Lahiri, S.; Pulakat, L.; Gavini, N. Functional participation of a nifH-arsA2 chimeric fusion gene in arsenic reduction by Escherichia coli (2008), Biochem. Biophys. Res. Commun., 368, 311-317.
[Bhattacharjee 2008] Bhattacharjee, H.; Choudhury, R.; Rosen, B.P. Role of conserved aspartates in the ArsA ATPase (2008), Biochemistry, 47, 7218-7227.
[Hemmingsson 2009] Hemmingsson, O.; Zhang, Y.; Still, M.; Naredi, P. ASNA1, an ATPase targeting tail-anchored proteins, regulates melanoma cell growth and sensitivity to cisplatin and arsenite (2009), Cancer Chemother. Pharmacol., 63, 491-499.
[Chang 2008] Chang, J.S.; Ren, X.; Kim, K.W.; J. Environ. Sci. (China) 20, 1348-1355 (2008) Biogeochemical cyclic activity of bacterial arsB in arsenic-contaminated mines
[Wu 2010] Wu, B.; Song, J.; Beitz, E. Novel channel enzyme fusion proteins confer arsenate resistance (2010), J. Biol. Chem., 285, 40081-40087.
[Fu 2010a] Fu, H.; Ajees, A.; Rosen, B.; Bhattacharjee, H. Role of signature lysines in the deviant walker a motifs of the ArsA ATPase (2010), Biochemistry, 49, 356-364.
[Yang 2010] Yang, J.; Rawat, S.; Stemmler, T.L.; Rosen, B.P. Arsenic binding and transfer by the ArsD As(III) metallochaperone (2010), Biochemistry, 49, 3658-3666.
[Ye 2010] Ye, J.; Ajees, A.A.; Yang, J.; Rosen, B.P. The 1.4 A crystal structure of the ArsD arsenic metallochaperone provides insights into its interaction with the ArsA ATPase (2010), Biochemistry, 49, 5206-5212.
[Ajees 2011] Ajees, A.A.; Yang, J.; Rosen, B.P. The ArsD As(III) metallochaperone (2011), Biometals, 24, 391-399.
[Liu 2012] Liu, C.; Balsamo, V.; Sun, D.; Naja, M.; Wang, X.; Rosen, B.; Li, C.Z. A 3D localized surface plasmon resonance biosensor for the study of trivalent arsenic binding to the ArsA ATPase (2012), Biosens. Bioelectron., 38, 19-26.
[Fu 2010b] Fu, H.L.; Rosen, B.P.; Bhattacharjee, H. Biochemical characterization of a novel ArsA ATPase complex from Alkaliphilus metalliredigens QYMF (2010), FEBS Lett., 584, 3089-3094.
[Castillo 2010] Castillo, R.; Saier, M.H. Functional promiscuity of homologues of the bacterial ArsA ATPases (2010), Int. J. Microbiol., 2010, 187373.
[Pillai 2014] Pillai, J.K.; Venkadesh, S.; Ajees, A.A.; Rosen, B.P.; Bhattacharjee, H. Mutations in the ArsA ATPase that restore interaction with the ArsD metallochaperone (2014), Biometals, 27, 1263-1275.
[Sri Lakshmi Sunita 2012] Sri Lakshmi Sunita, M.; Prashant, S.; Bramha Chari, P.; Nageswara Rao, S.; Balaravi, P.; Kavi Kishor, P. Molecular identification of arsenic-resistant estuarine bacteria and characterization of their ars genotype (2012), Ecotoxicology, 21, 202-212.
[Maldonado-Mendoza 2018] Maldonado-Mendoza, I.; Harrison, M. RiArsB and RiMT-11 Two novel genes induced by arsenate in arbuscular mycorrhiza (2018), Fungal Biol., 122, 121-130 .
[Shilpa 2017] Shilpa, T.; Rosen, B.; Ajees, A. Structural studies of the ArsD arsenic metallochaperone using molecular dynamics (2017), J. Comput. Methods Sci. Eng., 17, 227-233 .